Candidate Homo sapiens genes, from OCR of the figure and alias matching: PRKAR2B, PLCD4, PRKAR2A, PRKACB, PRKCE, PLCZ1, ADCY7, PLCG2, GNAZ, PRKACG, ADCY6, PRKCD, PRKCA, LANCL2, PRKAR1A, PRKAR1B, ADCY4, PRKCB, ADCY8, ADCY9, PLCG1, ADCY1, ADCY2, ADCY3, ADCY5, PRKCH, ADCY10, CD38, PRKCG, PLCD1, GNAT1, GNAT2, PLCB4, PRKD3, PRKACA, PLCB1, GNAO1, PLCE1, GNAI3, PRKCI, PLCD3, PRKCZ, GNAI2, PLCB2, PRKCQ, GNAI1, PLCB3, GNAT3

Caption: ABA signaling in human granulocytes. The interaction of ABA with a G-protein-coupled plasmamembrane receptor triggers: (i) activation of phospholipase C (PLC), overproduction of inositol triphosphate (IP3), and stimulation of a PKC-dependent adenylate cyclase (AC); (ii) activation of AC, overproduction of cAMP, protein kinase A (PKA)-mediated stimulation of ADP-ribosyl cyclase, and increase of [cADPR]i. Downstream of cyclic ADP-ribose (cADPR), two mechanisms (dotted lines) might cooperate to induce the observed increase of the [Ca2+]i: extracellular Ca2+ influx through store-operated Ca2+ entry (a), or, direct gating of a plasmamembrane Ca2+ channel by cADPR (b). Site-specific inhibitors of the ABA-signaling pathway are indicated in red. PTX, pertussis toxin; U73122, PLC inhibitor; xestospongin, IP3-specific Ca2+-channel blocker; I-PKA and I-PKC, PKA- and PKC-specific myristoylated (peptide inhibitors); 8-Br-cADPR, specific cADPR antagonist; Ry, Ryanodine (cADPR-specific Ca2+-channel blocker). The increased [Ca2+]i levels stimulate functional responses: phagocytosis, release of ROS and NO, chemokinesis, and chemotaxis to ABA.
Paper: Abscisic Acid: A Novel Nutraceutical for Glycemic Control. Elena Zocchi, et al. Front Nutr. 2017;4:24. PMC5468461, Figure 1
Pathway figure: ABA signaling in human granulocytes
